A drug

Efficacy:
Immunosuppressant

The drug described above: Anti-human thymocyte immunoglobulin, equine (JAN)
KEGG drug D08808
Also called: Atgam (TN); Lymphoglobuline (TN)

Classification:
Therapeutic category of drugs in Japan > 6  Agents against pathologic organisms and parasites > 63  Biological preparations > 639  Miscellaneous > 6399  Others
New drug approvals in Japan [br08318.html] > Drugs with new active ingredients

Comment:
Therapeutic category: 6399
Product: D08808<JP>

Cross-references:
PubChem: 96025491
